Organism: Saccharomyces cerevisiae S288C
Source: YHTP2008, clusters from affinity purification and mass spectrometry

Subunits:
CDC123
GCD1
GCD11
GCD2
GCD6
GCD7
GCN3
SUI2
SUI3

Related known complex: eIF2B; eIF2

Complex: High-throughput cluster 31